Genome-scale metabolic model of Staphylococcus epidermidis ATCC 12228 (BioModels MODEL2012220002): Reactions with no subsystem (part 2 of 4)
Organism: Staphylococcus epidermidis ATCC 12228
593 reactions and 217 genes.

- Fe2+ [cytosol] + H+ [periplasm] + Potassium [periplasm] → H+ [cytosol] + Potassium [cytosol] + Fe2+ [periplasm]. Iron(II) transport out via antiport (periplasm), encoded by NP_765389.1 or NP_765551.1 or (NP_765389.1 and NP_765551.1).
- ATP [cytosol] + H2O [cytosol] + Fe2+ [periplasm] → ADP [cytosol] + Fe2+ [cytosol] + H+ [cytosol] + Phosphate [cytosol]. Iron (II) transport via ABC system (periplasm), encoded by NP_764882.1.
- [3Fe-4S] damaged iron-sulfur cluster + Fe2+ → [4Fe-4S] iron-sulfur cluster in the cytosol. Iron-sulfur cluster repair, encoded by NP_763994.1.
- 2 [4Fe-4S] iron-sulfur cluster + 2 H+ + Hydrogen peroxide → 2 [3Fe-4S] damaged iron-sulfur cluster + 2 Fe3+ + 2 H2O in the cytosol. Iron-sulfur cluster damage (peroxide, spontaneous), spontaneous (no gene).
- Fe2+ [periplasm] → Fe2+ [cytosol]. Iron (+2) transport in via permease (no H+), encoded by NP_764054.1.
- 4 Fe2+ + 4 H+ + O2 → 4 Fe3+ + 2 H2O in the periplasm. Ferroxidase (EC 1.16.3.1), encoded by NP_763682.1.
- ATP [cytosol] + H2O [cytosol] + Fe3+ [periplasm] → ADP [cytosol] + Fe3+ [cytosol] + H+ [cytosol] + Phosphate [cytosol]. Iron (III) transport via ABC system (periplasm to cytoplasm) (EC 3.6.3.30), encoded by NP_765203.1.
- Potassium [cytosol] + H+ [periplasm] → H+ [cytosol] + Potassium [periplasm]. Potassium transport out via proton antiport (periplasm), encoded by NP_765490.1 or NP_765556.1.
- Cadmium [cytosol] + H+ [periplasm] + Potassium [periplasm] → H+ [cytosol] + Potassium [cytosol] + Cadmium [periplasm]. Cadmium (Cd+2) transport out via proton antiport (periplasm), encoded by NP_765389.1 or NP_765551.1 or (NP_765389.1 and NP_765551.1).
- Cadmium [extracellular space] ⇌ Cadmium [periplasm]. Cadmium (Cd+2) transport via diffusion (extracellular to periplasm), no gene assigned.
- Cadmium [periplasm] → Cadmium [cytosol]. Cadmium (+2) transport in via permease (no H+), encoded by NP_764054.1.
- ATP [cytosol] + Cadmium [cytosol] + H2O [cytosol] → ADP [cytosol] + H+ [cytosol] + Phosphate [cytosol] + Cadmium [extracellular space]. Cadmium transport out via ABC system (EC 3.6.3.3, 3.6.3.46), encoded by NP_763617.1.
- Cadmium [cytosol] + H+ [periplasm] → H+ [cytosol] + Cadmium [periplasm]. Cadmium (Cd+2) transport out via proton antiport (periplasm), encoded by NP_764132.1.
- Cadmium [cytosol] + H+ [extracellular space] + Potassium [extracellular space] → H+ [cytosol] + Potassium [cytosol] + Cadmium [extracellular space]. Cadminum transport out via antiport, encoded by NP_765302.1.
- Co2+ [cytosol] + H+ [periplasm] + Potassium [periplasm] → H+ [cytosol] + Potassium [cytosol] + Co2+ [periplasm]. Cobalt transport out via proton antiporter (periplasm), encoded by NP_765389.1 or NP_765551.1 or (NP_765389.1 and NP_765551.1).
- Co2+ [periplasm] → Co2+ [cytosol]. Cobalt transport in via permease (no H+), encoded by NP_764054.1.
- Co2+ [cytosol] + H+ [periplasm] → H+ [cytosol] + Co2+ [periplasm]. Cobalt (Co+2) transport out via proton antiport (periplasm), encoded by NP_764132.1.
- Nickel [cytosol] + H+ [periplasm] + Potassium [periplasm] → H+ [cytosol] + Potassium [cytosol] + Nickel [periplasm]. Nickel transport out via antiport (periplasm), encoded by NP_765389.1 or NP_765551.1 or (NP_765389.1 and NP_765551.1).
- Nickel [extracellular space] ⇌ Nickel [periplasm]. Nickel transport via diffusion (extracellular to periplasm), no gene assigned.
- Zinc [cytosol] + H+ [periplasm] + Potassium [periplasm] → H+ [cytosol] + Potassium [cytosol] + Zinc [periplasm]. Zinc transport out via antiport (periplasm), encoded by NP_765389.1 or NP_765551.1 or (NP_765389.1 and NP_765551.1).
- Zinc [periplasm] → Zinc [cytosol]. Zinc transport in via permease (no H+), encoded by NP_764054.1.
- Zinc [cytosol] + H+ [periplasm] → H+ [cytosol] + Zinc [periplasm]. Zinc (Zn+2) transport out via proton antiport (periplasm), encoded by NP_764132.1.
- ATP [cytosol] + H2O [cytosol] + Zinc [periplasm] → ADP [cytosol] + H+ [cytosol] + Phosphate [cytosol] + Zinc [cytosol]. Zinc (Zn+2) transport via ABC system (periplasm) (EC 3.6.3.5), encoded by NP_763753.1.
- Zinc [cytosol] + H+ [extracellular space] + Potassium [extracellular space] → H+ [cytosol] + Potassium [cytosol] + Zinc [extracellular space]. Zinc transport out via antiport, encoded by NP_765302.1.
- H+ + NADPH + Riboflavin → NADP+ + Reduced riboflavin in the cytosol. Flavin reductase (EC 1.5.1.30, 1.5.1.41), encoded by NP_765628.1.
- 2 Fe-enterobactin + Reduced riboflavin → 2 Enterochelin + 2 Fe2+ + 2 H+ + Riboflavin in the cytosol. Fe-enterobactin reduction (Fe(III)-unloading), no gene assigned.
- Enterochelin + UDPglucose → H+ + UDP + Enterobactin monoglycosylated in the cytosol. Glycosyl transferase, no gene assigned.
- UDPglucose + Enterobactin monoglycosylated → H+ + UDP + Salmochelin-S4 in the cytosol. Glycosyl transferase, no gene assigned.
- ATP [cytosol] + H2O [cytosol] + Salmochelin-S4 [cytosol] → ADP [cytosol] + H+ [cytosol] + Phosphate [cytosol] + Salmochelin-S4 [periplasm]. Salmochelin S4 transport via ABC system periplasm, no gene assigned.
- H+ [periplasm] + Salmochelin-S4 [periplasm] → H+ [cytosol] + Salmochelin-S4 [extracellular space]. Salmochelin S4 transport secretion periplasm, no gene assigned.
- H+ + NADH + Riboflavin → NAD+ + Reduced riboflavin in the cytosol. Flavin reductase (NAD) (EC 1.5.1.36, 1.5.1.41), encoded by NP_765628.1.
- Reduced riboflavin + 2 Ferrioxamine-G-fe + 4 H+ → 2 Fe2+ + Riboflavin + 2 Ferrioxamine-G in the cytosol. Ferrioxamine Fe III reduction and offloading, no gene assigned.
- Ferrioxamine-G [periplasm] ⇌ Ferrioxamine-G [cytosol]. Ferrioxamine G facilitated transport periplasm, no gene assigned.
- L-Carnitine [extracellular space] ⇌ L-Carnitine [periplasm]. L-carnitine transport via diffusion (extracellular to periplasm), no gene assigned.
- L-Carnitine [periplasm] + H+ [periplasm] ⇌ L-Carnitine [cytosol] + H+ [cytosol]. L-carnitine outward transport (H+ antiport), no gene assigned.
- Gamma-butyrobetaine [cytosol] + L-Carnitine [periplasm] → L-Carnitine [cytosol] + Gamma-butyrobetaine [periplasm]. Carnitine/butyrobetaine antiporter (periplasm), no gene assigned.
- Gamma-butyrobetaine [extracellular space] ⇌ Gamma-butyrobetaine [periplasm]. Gamma-butyrobetaine transport via diffusion (extracellular to periplasm), no gene assigned.
- H+ [periplasm] + Chromate [cytosol] → H+ [cytosol] + Chromate [periplasm]. Chromate transport out via proton antiport (cytoplasm to periplasm), no gene assigned.
- Cu+ [extracellular space] ⇌ Cu+ [periplasm]. Copper (Cu+1) transport via diffusion (extracellular to periplasm), no gene assigned.
- 4 Cu+ + 4 H+ + O2 → 4 Cu2+ + 2 H2O in the periplasm. Cuprous Oxidase (Cu+1) (EC 1.16.3.-), encoded by NP_763682.1.
- Cu2+ [periplasm] → Cu2+ [cytosol]. Copper transport in via permease (no H+), encoded by NP_764054.1.
- ATP [cytosol] + Cu2+ [cytosol] + H2O [cytosol] → ADP [cytosol] + H+ [cytosol] + Phosphate [cytosol] + Cu2+ [extracellular space]. Copper export via ATPase (EC 3.6.3.-, 3.6.3.4), encoded by NP_763681.1 or NP_765512.1 or NP_765674.1.
- ATP [cytosol] + H2O [cytosol] + Cu2+ [extracellular space] → ADP [cytosol] + Cu2+ [cytosol] + H+ [cytosol] + Phosphate [cytosol]. Copper transport via ABC system (EC 3.6.3.4), encoded by KAB1898137 or KAB1896992 or KAB1899401.
- ATP [cytosol] + H2O [cytosol] + L-Cysteine [periplasm] → ADP [cytosol] + L-Cysteine [cytosol] + H+ [cytosol] + Phosphate [cytosol]. L-cysteine uptake via ABC system (periplasm) (EC 3.6.3.21), no gene assigned.
- Cytidine [periplasm] + H+ [periplasm] ⇌ Cytidine [cytosol] + H+ [cytosol]. Cytidine transport in via proton symport (periplasm), no gene assigned.
- Cytidine + H2O → Cytosine + D-Ribose in the cytosol. Cytidine hydrolase (EC 3.2.2.3, 3.2.2.8), encoded by NP_764310.1 or NP_765412.1.
- Cytidine [extracellular space] + Sodium [extracellular space] → Cytidine [cytosol] + Sodium [cytosol]. Cytidine transport in via sodium symport, encoded by NP_763838.1 or NP_763974.1.
- H+ [extracellular space] + Diacetyl [cytosol] → H+ [cytosol] + Diacetyl [extracellular space]. Diacetyl transport out via proton antiport, no gene assigned.
- ATP [cytosol] + H2O [cytosol] + Meso-2,6-Diaminoheptanedioate [extracellular space] → Meso-2,6-Diaminoheptanedioate [cytosol] + ADP [cytosol] + H+ [cytosol] + Phosphate [cytosol]. M-diaminopimelic acid ABC transport, no gene assigned.
- H+ [periplasm] + D Arabinose [cytosol] → H+ [cytosol] + D Arabinose [periplasm]. D-arabinose transport via proton antiport (periplasm), encoded by NP_764964.1 or NP_765814.1.
- D Arabinose [extracellular space] ⇌ D Arabinose [periplasm]. D-arabinose transport via diffusion (extracellular to periplasm), no gene assigned.
- 2,4-Dihydroxyhept-2-enedioate → Pyruvate + Succinic semialdehyde in the cytosol. 2,4-dihydroxyhept-2-ene-1,7-dioic acid aldolase (EC 4.1.2.-, 4.1.2.52), no gene assigned.
- 4,5-dihydroxy-2,3-pentanedione → H2O + 4-hydroxy-5-methyl-3(2H)-furanone + H+ in the cytosol. 4,5-dihydroxy-2,3-pentanedione cyclization (spontaneous), spontaneous (no gene).
- ATP [cytosol] + H2O [cytosol] + Deoxyribose [extracellular space] → ADP [cytosol] + H+ [cytosol] + Phosphate [cytosol] + Deoxyribose [cytosol]. Deoxyribose transport via ABC system, encoded by NP_764553.1.
- H+ [extracellular space] + D-Serine [extracellular space] ⇌ H+ [cytosol] + D-Serine [cytosol]. D-serine transport via proton symport, encoded by NP_765447.1.
- NADP+ + D-Serine ⇌ 2-Aminomalonate semialdehyde + H+ + NADPH in the cytosol. D-serine dehydrogenase, encoded by NP_765591.1.
- D-Serine [extracellular space] ⇌ D-Serine [periplasm]. D-serine transport via diffusion (extracellular to periplasm), no gene assigned.
- H+ [periplasm] + D-Serine [periplasm] → H+ [cytosol] + D-Serine [cytosol]. D-serine transport in via proton symport (periplasm), encoded by NP_765447.1.
- NADH + Trans-Dec-2-enoyl-[acyl-carrier protein] → Decanoyl-ACP (n-C10:0ACP) + NAD+ in the cytosol. Enoyl-[acyl-carrier-protein] reductase (NADH) (n-C10:0) (EC 2.3.1.-), no gene assigned.
- H+ + NADH + Trans-Dodec-2-enoyl-[acyl-carrier protein] → Dodecanoyl-ACP (n-C12:0ACP) + NAD+ in the cytosol. Enoyl-[acyl-carrier-protein] reductase (NADH) (n-C12:0) (EC 2.3.1.-), no gene assigned.
- NADH + Trans-Tetradec-2-enoyl-[acyl-carrier protein] → Myristoyl-ACP (n-C14:0ACP) + NAD+ in the cytosol. Enoyl-[acyl-carrier-protein] reductase (NADH) (n-C14:0) (EC 2.3.1.-), no gene assigned.
- H+ + NADPH + Trans-Hexadec-2-enoyl-[acyl-carrier protein] → NADP+ + Palmitoyl-ACP (n-C16:0ACP) in the cytosol. Enoyl-[acyl-carrier-protein] reductase (NADPH) (n-C16:0) (EC 1.3.1.10), no gene assigned.
- H+ + NADH + Trans-3-cis-9-palmitoleoyl-[acyl-carrier protein] → Cis-hexadec-9-enoyl-[acyl-carrier protein] (n-C16:1) + NAD+ in the cytosol. Enoyl-[acyl-carrier-protein] reductase (NADH) (n-C16:1) (EC 1.3.1.9), no gene assigned.
- NADH + Trans-octadec-2-enoyl-[acyl-carrier protein] → NAD+ + Octadecanoyl-ACP (n-C18:0ACP) in the cytosol. Enoyl-[acyl-carrier-protein] reductase (NADH) (n-C18:0) (EC 1.3.1.9), no gene assigned.
- H+ + NADH + Trans-3-cis-11-vacceoyl-[acyl-carrier protein] → NAD+ + Cis-octadec-11-enoyl-[acyl-carrier protein] (n-C18:1) in the cytosol. Enoyl-[acyl-carrier-protein] reductase (NADH) (n-C18:1) (EC 1.3.1.9), no gene assigned.
- But-2-enoyl-[acyl-carrier protein] + NADH → H+ + Butyryl-ACP (n-C4:0ACP) + NAD+ in the cytosol. Enoyl-[acyl-carrier-protein] reductase (NADH) (n-C4:0) (EC 2.3.1.-), no gene assigned.
- Butyryl-ACP (n-C4:0ACP) + Malonyl-[acyl-carrier protein] → 579 H+ + 3-Oxohexanoyl-[acyl-carrier protein] + Acyl carrier protein + CO2 in the cytosol. 3-oxoacyl-[acyl-carrier-protein] synthase (n-C6:0) (EC 2.3.1.86), no gene assigned.
- H+ + NADH + Trans-Hex-2-enoyl-[acyl-carrier protein] → Hexanoyl-ACP (n-C6:0ACP) + NAD+ in the cytosol. Enoyl-[acyl-carrier-protein] reductase (NADH) (n-C6:0) (EC 2.3.1.-), no gene assigned.
- H+ + Hexanoyl-ACP (n-C6:0ACP) + Malonyl-[acyl-carrier protein] → 3-Oxooctanoyl-[acyl-carrier protein] + Acyl carrier protein + CO2 in the cytosol. 3-oxoacyl-[acyl-carrier-protein] synthase (n-C8:0) (EC 2.3.1.86), no gene assigned.
- H+ + NADH + Trans-Oct-2-enoyl-[acyl-carrier protein] → NAD+ + Octanoyl-ACP (n-C8:0ACP) in the cytosol. Enoyl-[acyl-carrier-protein] reductase (NADH) (n-C8:0) (EC 2.3.1.-), no gene assigned.
- 579 H+ + Malonyl-[acyl-carrier protein] + Octanoyl-ACP (n-C8:0ACP) → 3-Oxodecanoyl-[acyl-carrier protein] + Acyl carrier protein + CO2 in the cytosol. 3-oxoacyl-[acyl-carrier-protein] synthase (n-C10:0) (EC 2.3.1.86), no gene assigned.
- H2O + Octanoyl-ACP (n-C8:0ACP) → Acyl carrier protein + H+ + Octanoate (n-C8:0) in the cytosol. Fatty-acyl-ACP hydrolase (EC 3.1.2.21), no gene assigned.
- Ethanolamine [extracellular space] ⇌ Ethanolamine [cytosol]. Ethanolamine transport via diffusion  extracellular, no gene assigned.
- D-Fructose 6-phosphate [extracellular space] ⇌ D-Fructose 6-phosphate [periplasm]. Fructose 6-phosphate transport via diffusion (extracellular to periplasm), no gene assigned.
- Decanoyl-CoA (n-C10:0CoA) + H2O → CoA + Decanoate (n-C10:0) + H+ in the cytosol. Fatty-acid-CoA thioesterase (decanoate) (EC 3.1.2.2), no gene assigned.
- ATP [cytosol] + H2O [cytosol] + Fe3+ [extracellular space] → ADP [cytosol] + Fe3+ [cytosol] + H+ [cytosol] + Phosphate [cytosol]. Iron (III) transport via ABC system (EC 3.6.3.30), encoded by NP_763939.1.
- ATP [cytosol] + H2O [cytosol] + 2 Citrate [extracellular space] + Fe3+ [extracellular space] → ADP [cytosol] + 2 Citrate [cytosol] + Fe3+ [cytosol] + H+ [cytosol] + Phosphate [cytosol]. Iron  III  dicitrate transport via ABC system, encoded by NP_765580.1.
- Fe-enterobactin [extracellular space] + H+ [periplasm] → H+ [cytosol] + Fe-enterobactin [periplasm]. Fe-enterobactin transport via ton system (extracellular), no gene assigned.
- ATP [cytosol] + H2O [cytosol] + Fe-enterobactin [periplasm] → ADP [cytosol] + Fe-enterobactin [cytosol] + H+ [cytosol] + Phosphate [cytosol]. Fe-enterobactin transport via ABC system (periplasm) (EC 3.6.3.34), no gene assigned.
- 2 Fe3+ [extracellular space] + Ubiquinol [cytosol] → 2 Fe2+ [extracellular space] + 2 H+ [extracellular space] + Ubiquinone [cytosol]. Quinon:iron(III) oxidoreductase, no gene assigned.
- ATP [cytosol] + H2O [cytosol] + Fe2+ [extracellular space] → ADP [cytosol] + Fe2+ [cytosol] + H+ [cytosol] + Phosphate [cytosol]. Iron (II) transport via ABC system, encoded by NP_763744.1 or NP_764882.1 or NP_765669.1.
- H+ [periplasm] + Ferrioxamine-G-fe [extracellular space] → H+ [cytosol] + Ferrioxamine-G-fe [periplasm]. Ferrioxamine G fe transport via ton system extermal, no gene assigned.
- ATP [cytosol] + H2O [cytosol] + Ferrioxamine-G-fe [periplasm] → ADP [cytosol] + H+ [cytosol] + Phosphate [cytosol] + Ferrioxamine-G-fe [cytosol]. Ferrioxamine G fe transport via ABC system periplasm, no gene assigned.
- Ferrioxamine-G [extracellular space] ⇌ Ferrioxamine-G [periplasm]. Ferrioxamine G transport via diffusion extracellular to periplasm, no gene assigned.
- H2O + Alpha,alpha'-Trehalose 6-phosphate → D-Fructose + D-Glucose 6-phosphate in the cytosol. Beta-fructofuranosidase, no gene assigned.
- NADP+ + Reduced ferredoxin + H+ ⇌ NADPH + Oxidized ferredoxin in the cytosol. FRDO (EC 1.18.1.2), no gene assigned.
- D-Fructose [extracellular space] ⇌ D-Fructose [periplasm]. D-fructose transport via diffusion (extracellular to periplasm), no gene assigned.
- Phosphoenolpyruvate [cytosol] + D-Fructose [periplasm] → D-Fructose 1-phosphate [cytosol] + Pyruvate [cytosol]. D-fructose transport via PEP:Pyr PTS (periplasm), encoded by NP_765782.1.
- Fumarate [extracellular space] + 3 H+ [extracellular space] → Fumarate [cytosol] + 3 H+ [cytosol]. Fumarate transport via proton symport (3 H), encoded by NP_765725.1.
- 2-Demethylmenaquinol 8 + Fumarate → 2-Demethylmenaquinone 8 + Succinate in the cytosol. Fumarate reductase (EC 1.3.99.1), no gene assigned.
- Succinate [cytosol] + Fumarate [extracellular space] ⇌ Fumarate [cytosol] + Succinate [extracellular space]. Succinate:fumarate antiporter, encoded by NP_765725.1.
- Succinate [cytosol] + Fumarate [periplasm] ⇌ Fumarate [cytosol] + Succinate [periplasm]. Succinate:fumarate antiporter (periplasm), encoded by NP_765725.1.
- 3 H+ [periplasm] + Succinate [periplasm] → 3 H+ [cytosol] + Succinate [cytosol]. Succintate transport via proton symport (3 H) (periplasm), encoded by NP_765725.1.
- 3 H+ [extracellular space] + Succinate [extracellular space] → 3 H+ [cytosol] + Succinate [cytosol]. Succintate transport via proton symport (3 H), encoded by NP_765725.1.
- Fumarate [extracellular space] ⇌ Fumarate [periplasm]. Fumarate transport via diffusion (extracellular to periplasm), no gene assigned.
- Fumarate [periplasm] + 3 H+ [periplasm] → Fumarate [cytosol] + 3 H+ [cytosol]. Fumarate transport via proton symport (3 H) (periplasm), encoded by NP_765725.1.
- L-Glutamate 5-semialdehyde → 1-Pyrroline-5-carboxylate + H+ + H2O in the cytosol. L-glutamate 5-semialdehyde dehydratase (spontaneous), spontaneous (no gene).
- D-Glucose 6-phosphate [extracellular space] ⇌ D-Glucose 6-phosphate [periplasm]. Glucose 6-phosphate transport via diffusion (extracellular to periplasm), no gene assigned.
- D-Galactarate [extracellular space] + H+ [extracellular space] ⇌ D-Galactarate [cytosol] + H+ [cytosol]. D-galactarte transport via proton symport, reversible, encoded by NP_765611.1.
- D-Galactarate [periplasm] + H+ [periplasm] ⇌ D-Galactarate [cytosol] + H+ [cytosol]. D-galactarte transport via proton symport, reversible (periplasm), encoded by NP_765611.1.
- D-Galactarate [extracellular space] ⇌ D-Galactarate [periplasm]. D-galactarte transport via diffusion (extracellular to periplasm), no gene assigned.
- Phosphoenolpyruvate [cytosol] + Galactitol [extracellular space] → Galactitol 1-phosphate [cytosol] + Pyruvate [cytosol]. Galactitol transport via PEP:Pyr PTS, no gene assigned.
- D-Galacturonate [extracellular space] + H+ [extracellular space] ⇌ D-Galacturonate [cytosol] + H+ [cytosol]. D-galacturonate transport via proton symport, reversible, encoded by NP_765611.1.
- D-Glucosamine 6-phosphate [extracellular space] ⇌ D-Glucosamine 6-phosphate [periplasm]. D-glucosamine 6-phosphate transport via diffusion (extracellular to periplasm), no gene assigned.
- ATP [cytosol] + H2O [cytosol] + Gamma-butyrobetaine [extracellular space] → ADP [cytosol] + Gamma-butyrobetaine [cytosol] + H+ [cytosol] + Phosphate [cytosol]. Gamma butyrobetaine transport in via ABC system, encoded by NP_765580.1 and NP_765809.1.
- Guanosine 3'-diphosphate 5'-triphosphate + H2O → GTP + Diphosphate + H+ in the cytosol. Guanosine 3'-diphosphate 5'-triphosphate 3'-diphosphatase (EC 3.1.7.2), no gene assigned.
- D-Gluconate [extracellular space] + H+ [extracellular space] ⇌ D-Gluconate [cytosol] + H+ [cytosol]. D-gluconate transport via proton symport, reversible, encoded by NP_765599.1.
- D-Glucarate [extracellular space] + H+ [extracellular space] ⇌ D-Glucarate [cytosol] + H+ [cytosol]. D-glucarate transport via proton symport, reversible, encoded by NP_765611.1.
- D-Glucarate [periplasm] + H+ [periplasm] ⇌ D-Glucarate [cytosol] + H+ [cytosol]. D-glucarate transport via proton symport, reversible (periplasm), encoded by NP_765611.1.
- D-Glucarate [extracellular space] ⇌ D-Glucarate [periplasm]. D-glucarate transport via diffusion (extracellular to periplasm), no gene assigned.
- D-Glucose [extracellular space] ⇌ D-Glucose [periplasm]. Glucose transport via diffusion (extracellular to periplasm), no gene assigned.
- D-Glucuronate [extracellular space] + H+ [extracellular space] ⇌ D-Glucuronate [cytosol] + H+ [cytosol]. D-glucuronate transport via proton symport, reversible, encoded by NP_765611.1.
- L-Glutamate [extracellular space] + Sodium [extracellular space] → L-Glutamate [cytosol] + Sodium [cytosol]. Na+/glutamate symport, encoded by NP_765909.1.
- ATP [cytosol] + H2O [cytosol] + Glycine [extracellular space] → ADP [cytosol] + Glycine [cytosol] + H+ [cytosol] + Phosphate [cytosol]. Glycine transport via ABC system, encoded by NP_764927.1.
- Glycine [extracellular space] + H+ [extracellular space] ⇌ Glycine [cytosol] + H+ [cytosol]. Glycine reversible transport via proton symport, encoded by NP_765447.1.
- ATP + Glycine + 5-Phospho-beta-D-ribosylamine ⇌ ADP + N1-(5-Phospho-D-ribosyl)glycinamide + H+ + Phosphate in the cytosol. Phosphoribosylglycinamide synthase (EC 6.3.4.13), encoded by NP_764327.1.
- Glyoxylate + L-Serine ⇌ Glycine + Hydroxypyruvate in the cytosol. Serine-glyoxilate aminotransferase (EC 2.6.1.45), no gene assigned.
- Aminoacetaldehyde + H2O + NAD+ ⇌ Glycine + 2 H+ + NADH in the cytosol. Aminoacetaldehyde oxidation, encoded by KAB1899567.1 or KAB1899000.1.
- D-Glyceraldehyde [extracellular space] ⇌ D-Glyceraldehyde [cytosol]. Glyceraldehyde facilitated diffusion, encoded by NP_764532.1.
- D-Glyceraldehyde + H+ + NADPH → Glycerol + NADP+ in the cytosol. Alcohol dehydrogenase  glycerol  NADP (EC 1.1.1.2, 1.1.1.21, 1.1.1.372, 1.1.1.72), encoded by NP_763922.1 or NP_764739.1.
- Glycerol [cytosol] ⇌ Glycerol [extracellular space]. Glycerol transport via channel, encoded by NP_764532.1.
- Glycine betaine [extracellular space] + H+ [extracellular space] ⇌ Glycine betaine [cytosol] + H+ [cytosol]. Glycine betaine transport via proton symport, reversible, encoded by NP_763814.1 or NP_764586.1.
- Phosphate [cytosol] + Glycerol 3-phosphate [extracellular space] → Glycerol 3-phosphate [cytosol] + Phosphate [extracellular space]. Glycerol-3-phosphate : phosphate antiporter, encoded by NP_765602.1.
- Glycerol 3-phosphate + NADP+ ⇌ Dihydroxyacetone phosphate + H+ + NADPH in the cytosol. Glycerol-3-phosphate dehydrogenase (NADP) (EC 1.1.1.94), encoded by NP_764717.1.
- Dihydroxyacetone phosphate → Methylglyoxal + Phosphate in the cytosol. Methylglyoxal synthase (EC 4.2.3.3), encoded by NP_764062.1 (can also be spontaneous).
- H+ + Methylglyoxal + NADPH → Acetol + NADP+ in the cytosol. Aldose reductase (methylglyoxal) (EC 1.1.1.-), encoded by NP_764030.1.
- Acetol + H+ + NADPH → (S)-Propane-1,2-diol + NADP+ in the cytosol. Aldose reductase (acetol), no gene assigned.
- H+ + L-Lactaldehyde + NADH ⇌ (S)-Propane-1,2-diol + NAD+ in the cytosol. Lacaldehyde reductase (S-propane-1,2-diol forming) (EC 1.1.1.77), no gene assigned.
- Glycerol 3-phosphate + H2O → Glycerol + Phosphate in the cytosol. Glycerol-3-phosphatase (EC 3.1.3.2, 3.1.3.21), encoded by NP_765630.1.
- CDP-1,2-dihexadecanoylglycerol + Glycerol 3-phosphate → CMP + H+ + Phosphatidylglycerophosphate (dihexadecanoyl, n-C16:0) in the cytosol. Phosphatidylglycerol synthase (n-C16:0) (EC 2.7.8.5), no gene assigned.
- H2O + Phosphatidylglycerophosphate (dihexadecanoyl, n-C16:0) → Phosphatidylglycerol (dihexadecanoyl, n-C16:0) + Phosphate in the cytosol. Phosphatidylglycerol phosphate phosphatase (n-C16:0) (EC 3.1.3.27), no gene assigned.
- Glycolate [extracellular space] + H+ [extracellular space] ⇌ Glycolate [cytosol] + H+ [cytosol]. Glycolate transport via proton symport, reversible, no gene assigned.
- Glycolate + O2 → Glyoxylate + Hydrogen peroxide in the cytosol. Glycolate oxidase (EC 1.1.3.15), no gene assigned.
- Glycine [extracellular space] ⇌ Glycine [periplasm]. Glycine transport via diffusion (extracellular to periplasm), no gene assigned.
- Glycine [periplasm] + H+ [periplasm] → Glycine [cytosol] + H+ [cytosol]. Glycine transport in via proton symport (periplasm), encoded by NP_765447.1.
- ATP + Guanosine → ADP + GMP + H+ in the cytosol. Guanosine kinase (EC 2.7.1.73), no gene assigned.
- Guanosine [extracellular space] ⇌ Guanosine [periplasm]. Guanosine transport via diffusion (extracellular to periplasm), no gene assigned.
- Oxidized glutathione + H+ + NADPH → 2 Reduced glutathione + NADP+ in the cytosol. Glutathione oxidoreductase (EC 1.8.1.7), encoded by NP_763635.1 or NP_763920.1.
- Formaldehyde + Reduced glutathione ⇌ Hydroxymethylglutathione in the cytosol. Formaldehyde glutathione ligase (spontaneous) (EC 4.4.1.22), spontaneous (no gene).
- Hydroxymethylglutathione + NAD+ ⇌ S-Formylglutathione + H+ + NADH in the cytosol. Formaldehyde dehydrogenase (EC 1.1.1.-, 1.1.1.284), no gene assigned.
- S-Formylglutathione + H2O → Formate + Reduced glutathione + H+ in the cytosol. S-Formylglutathione hydralase (EC 3.1.2.12), encoded by NP_763781.1.
- Reduced glutathione [extracellular space] ⇌ Reduced glutathione [periplasm]. Glutathione transport via diffusion (extracellular to periplasm), no gene assigned.
- GTP + H+ + H2O → Ammonium + XTP in the cytosol. GTP amine hydrolysis (spontaneous), spontaneous (no gene).
- Guanine [extracellular space] + H+ [extracellular space] → Guanine [cytosol] + H+ [cytosol]. Guanine reversible transport via proton symport, encoded by NP_765382.1.
- H2O [extracellular space] ⇌ H2O [cytosol]. H2O transport via diffusion, spontaneous (no gene).
- H2O [extracellular space] ⇌ H2O [periplasm]. H2O transport via diffusion (extracellular to periplasm), spontaneous (no gene).
- H2O [periplasm] ⇌ H2O [cytosol]. H2O transport via diffusion (periplasm), spontaneous (no gene).
- Hydrogen sulfide [extracellular space] ⇌ Hydrogen sulfide [cytosol]. H2St, spontaneous (no gene).
- Dethiobiotin + 2 Sulfur ⇌ Biotin + Hydrogen sulfide + H+ in the cytosol. Biotin synthase (EC 2.8.1.6), encoded by NP_763789.1.
- Acetoacetyl-CoA + H+ + NADH ⇌ (S)-3-Hydroxybutanoyl-CoA + NAD+ in the cytosol. 3-hydroxyacyl-CoA dehydrogenase (acetoacetyl-CoA) (EC 1.1.1.35), encoded by NP_763775.1.
- 3-Oxohexanoyl-CoA + H+ + NADH ⇌ (S)-3-Hydroxyhexanoyl-CoA + NAD+ in the cytosol. 3-hydroxyacyl-CoA dehydrogenase (3-oxohexanoyl-CoA) (EC 1.1.1.211, 1.1.1.35), encoded by NP_763775.1.
- (S)-3-Hydroxyoctanoyl-CoA + NAD+ → 3-Oxooctanoyl-CoA + H+ + NADH in the cytosol. 3-hydroxyacyl-CoA dehydrogenase (3-oxooctanoyl-CoA) (EC 1.1.1.211, 1.1.1.35), encoded by NP_763775.1.
- (S)-3-Hydroxydecanoyl-CoA + NAD+ → 3-Oxodecanoyl-CoA + H+ + NADH in the cytosol. 3-hydroxyacyl-CoA dehydrogenase (3-oxodecanoyl-CoA) (EC 1.1.1.211, 1.1.1.35), encoded by NP_763775.1.
- 3-Oxododecanoyl-CoA + H+ + NADH ⇌ (S)-3-Hydroxydodecanoyl-CoA + NAD+ in the cytosol. 3-hydroxyacyl-CoA dehydrogenase (3-oxododecanoyl-CoA) (EC 1.1.1.211, 1.1.1.35), encoded by NP_763775.1.
- (S)-3-Hydroxydodecanoyl-CoA ⇌ Trans-Dodec-2-enoyl-CoA + H2O in the cytosol. 3-hydroxyacyl-CoA dehydratase (3-hydroxydodecanoyl-CoA) (EC 4.2.1.17, 4.2.1.74), no gene assigned.
- (S)-3-Hydroxytetradecanoyl-CoA + NAD+ → 3-Oxotetradecanoyl-CoA + H+ + NADH in the cytosol. 3-hydroxyacyl-CoA dehydrogenase (3-oxotetradecanoyl-CoA) (EC 1.1.1.211, 1.1.1.35), encoded by NP_763775.1.
- (S)-3-Hydroxyhexadecanoyl-CoA + NAD+ → 3-Oxohexadecanoyl-CoA + H+ + NADH in the cytosol. 3-hydroxyacyl-CoA dehydrogenase (3-oxohexadecanoyl-CoA) (EC 1.1.1.211, 1.1.1.35), encoded by NP_763775.1.
- (S)-3-Hydroxyoctadecanoyl-CoA + NAD+ → 3-Oxooctadecanoyl-CoA + H+ + NADH in the cytosol. 3-hydroxyacyl-CoA dehydrogenase (3-oxooctadecanoyl-CoA), peroxisomal (EC 1.1.1.35), encoded by NP_763775.1.
- CO2 + H2O ⇌ H+ + Bicarbonate in the cytosol. HCO3 equilibration reaction (EC 4.2.1.1), encoded by NP_763945.1 (can also be spontaneous).
- Farnesyl diphosphate + H2O + Protoheme → Heme O + Diphosphate in the cytosol. Heme O synthase (EC 2.5.1.-), encoded by NP_764370.1.
- ATP + D-Mannose → ADP + H+ + D-Mannose 6-phosphate in the cytosol. Hexokinase (D-mannose:ATP) (EC 2.7.1.1, 2.7.1.7), no gene assigned.
- ATP [cytosol] + H2O [cytosol] + L-Histidine [extracellular space] → ADP [cytosol] + H+ [cytosol] + L-Histidine [cytosol] + Phosphate [cytosol]. L-histidine transport via ABC system (EC 3.6.3.21), encoded by NP_765580.1.
- H+ [periplasm] + L-Histidine [periplasm] ⇌ H+ [cytosol] + L-Histidine [cytosol]. L-histidine reversible transport via proton symport (periplasm), no gene assigned.
- H2O + L-Histidinol phosphate → L-Histidinol + Phosphate in the cytosol. Histidinol-phosphatase (EC 3.1.3.15), no gene assigned.